MNXR169115: reaction in the MetaNetX namespace

Reaction: N-acetylneuraminate (MNXM1106046) + a beta-D-Gal-(1->4)-beta-D-Glc-(1<->1)-Cer(d18:1(4E)) (MNXM1108011) = a ganglioside GM3 (d18:1(4E)) (MNXM1371878) + H2O (WATER)
Not balanced or not checked.
Compounds:
- N-acetylneuraminate (MNXM1106046; chebi:35418), C11H18NO9, charge -1, SMILES CC(=O)N[C@H]1[C@H]([C@H](O)[C@H](O)CO)OC(O)(C(=O)[O-])C[C@@H]1O
- a beta-D-Gal-(1->4)-beta-D-Glc-(1<->1)-Cer(d18:1(4E)) (MNXM1108011; chebi:17950), C31H56NO13*, charge 0, SMILES [*]C(=O)N[C@@H](CO[C@@H]1O[C@H](CO)[C@@H](O[C@@H]2O[C@H](CO)[C@H](O)[C@H](O)[C@H]2O)[C@H](O)[C@H]1O)[C@H](O)/C=C/CCCCCCCCCCCCC
- a ganglioside GM3 (d18:1(4E)) (MNXM1371878; chebi:60065), C42H72N2O21*, charge -1, SMILES [*]C(=O)N[C@@H](CO[C@@H]1O[C@H](CO)[C@@H](O[C@@H]2O[C@H](CO)[C@H](O)[C@H](O[C@]3(C(=O)[O-])C[C@H](O)[C@@H](NC(C)=O)[C@H]([C@H](O)[C@H](O)CO)O3)[C@H]2O)[C@H](O)[C@H]1O)[C@H](O)/C=C/CCCCCCCCCCCCC
- H2O (WATER; mnx:WATER), H2O, charge 0, SMILES [H]O[H]

The same reaction in each source database:
- Rhea 47900: a ganglioside GM3 (d18:1(4E)) + H2O = a beta-D-Gal-(1->4)-beta-D-Glc-(1<->1)-Cer(d18:1(4E)) + N-acetylneuraminate
